# PAXX complex

Organism: Homo sapiens
Source: CORUM
Cell line: HEK293 cells
Purification: anti tag coimmunoprecipitation
Reference: PMID 25941166

Subunits (8):
- PRKDC (protein kinase, DNA-activated, catalytic subunit): DNA-dependent protein kinase catalytic subunit
- LIG4 (DNA ligase 4): DNA ligase 4
- DCLRE1C (DNA cross-link repair 1C): Protein artemis
- PAXX (PAXX non-homologous end joining factor): Protein PAXX
- XRCC4 (X-ray repair cross complementing 4): DNA repair protein XRCC4
- XRCC5 (X-ray repair cross complementing 5): X-ray repair cross-complementing protein 5
- XRCC6 (X-ray repair cross complementing 6): X-ray repair cross-complementing protein 6
- NHEJ1 (non-homologous end joining factor 1): Non-homologous end-joining factor 1

Synonyms: DCLRE1C-KU70-KU86-LIG4-NHEJ1-PAXX-PRKDC-XRCC4 complex
Functions: nucleus; double-strand break repair via nonhomologous end joining
